Relations of Homo sapiens PIN4 in HumanCyc, through Pathway Commons
Pathway Commons derived these pairs by rule from the database's reactions. Any PMIDs belong to those reactions, and may not test the pair.

PIN4 controls consumption of peptidylproline (omega=180).
PIN4 controls production of peptidylproline (omega=0).